Organism: Mus musculus

Ligands in cell-cell communication lists:
Pspn (Persephin): listed by Baccin 2020, Cain 2020, CellTalkDB, ConnectomeDB2025, NicheNet v1, Skelly 2018, Yuzwa 2016; inferred from the human pair; GrowthFactor; secreted ligand; curators' verdict: not expressed; PMID 9740802, 11116144
Gdnf (Glial cell line-derived neurotrophic factor): listed by CellTalkDB, NicheNet v1; predicted; PMID 9740802, 10860579
A1L3Q1: listed by OmniPath ligrecextra; stimulation; PMID 11116144, 11544105
Artn (Artemin): listed by NicheNet v1; predicted
Nrtn (Neurturin): listed by NicheNet v1; predicted
Pik3cb (Phosphatidylinositol 4,5-bisphosphate 3-kinase catalytic subunit beta isoform): listed by NicheNet v1; predicted
Ret (Proto-oncogene tyrosine-protein kinase receptor Ret): listed by NicheNet v1; predicted

Receptor: Gfra4
Protein name: GDNF family receptor alpha-4